Reaction: Phytyl diphosphate + 1,4-Dihydroxy-2-naphthoate <-> CO2 + Diphosphate + 2-Phytyl-1,4-naphthoquinone (SABIO-RK)